RHEA:15317: 2-deoxyglucosidase

Enzyme classification: EC 3.2.1.112, 2-deoxyglucosidase
Equation: a 2-deoxy-alpha-D-glucoside + H2O = 2-deoxy-D-glucose + an alcohol
Participants:
- a 2-deoxy-alpha-D-glucoside [2-deoxy-α-D-glucoside]: CHEBI:37449; formula C6H11O5R, charge 0; SMILES *O[C@@H]1C[C@@H](O)[C@H](O)[C@@H](CO)O1
- H2O [water]: CHEBI:15377; formula H2O, charge 0; SMILES O
- 2-deoxy-D-glucose [2-deoxy-D-glucopyranose]: CHEBI:84755; formula C6H12O5, charge 0; SMILES OC[C@H]1OC(O)C[C@@H](O)[C@@H]1O
- an alcohol [alcohol]: CHEBI:30879; formula HOR, charge 0; SMILES *O
Reaction SMILES (left to right): *O[C@@H]1C[C@@H](O)[C@H](O)[C@@H](CO)O1.[H]O[H]>>OC[C@H]1OC(O)C[C@@H](O)[C@@H]1O.*O
Status: approved, chemically balanced.
Gene Ontology function: GO:0047539 2-deoxyglucosidase activity
Cross-references: MetaCyc 2-DEOXYGLUCOSIDASE-RXN; KEGG R02588

Literature: PMID:6468386
